A lipid-related gene of Danio rerio (LIPID MAPS Proteome Database).

Domains: WD40-repeat-containing domain; WD40/YVTN repeat-like-containing domain; WD40_repeat

The entry described above is wdr45b, WD repeat domain 45B (Danio rerio).